Organism: Brucella melitensis biotype 1 (strain ATCC 23456 / CCUG 17765 / NCTC 10094 / 16M)

Sub-pathway: D-ribose 5-phosphate from D-ribulose 5-phosphate (non-oxidative stage)
Step 1 of 1: Ribose-5-phosphate isomerase A, gene rpiA (BMEI0974), UniProt Q8YH30, EC 5.3.1.6
  aldehydo-D-ribose 5-phosphate = D-ribulose 5-phosphate [RHEA:14657]
  Evidence for the pathway: by sequence model

Sub-pathway: D-glyceraldehyde 3-phosphate and beta-D-fructose 6-phosphate from D-ribose 5-phosphate and D-xylulose 5-phosphate (non-oxidative stage)
Step 2 of 3: Transaldolase, gene tal (BMEI0244), UniProt Q8YJ42, EC 2.2.1.2
  D-sedoheptulose 7-phosphate + D-glyceraldehyde 3-phosphate = D-erythrose 4-phosphate + beta-D-fructose 6-phosphate [RHEA:17053]
  Location: Cytoplasm
  Function: Transaldolase involved in the non-oxidative phase in the pentose phosphate pathway. Catalyzes the reversible conversion of sedoheptulose-7-phosphate and D-glyceraldehyde 3-phosphate into erythrose-4-phosphate and beta-D-fructose 6-phosphate. Transaldolase is important for the balance of metabolites in the pentose-phosphate pathway.
  Evidence for the pathway: by sequence model

Pathway: pentose phosphate pathway (carbohydrate degradation) in Brucella melitensis biotype 1 (strain ATCC 23456 / CCUG 17765 / NCTC 10094 / 16M).
